Reaction catalysed:
- uridine(2605) in 23S rRNA = pseudouridine(2605) in 23S rRNA
Rhea reactions: uridine(2605) in 23S rRNA = pseudouridine(2605) in 23S rRNA (RHEA:42520)

Swiss-Prot proteins (21 in 21 organisms):
- Bacillus subtilis (strain 168): rluB (P35159)
- Buchnera aphidicola subsp. Acyrthosiphon pisum (strain APS) (Acyrthosiphon pisum symbiotic bacterium): rluB (P57369)
- Buchnera aphidicola subsp. Baizongia pistaciae (strain Bp): rluB (Q89AL1)
- Buchnera aphidicola subsp. Schizaphis graminum (strain Sg): rluB (P42395)
- Escherichia coli (strain K12): rluB (P37765)
- Escherichia coli O157:H7: rluB (Q8X4Q8)
- Escherichia coli O6:H1 (strain CFT073 / ATCC 700928 / UPEC): rluB (Q8FHV4)
- Haemophilus influenzae (strain ATCC 51907 / DSM 11121 / KW20 / Rd): rluB (P45104)
- Pasteurella multocida (strain Pm70): rluB (Q9CMY9)
- Pseudomonas aeruginosa (strain ATCC 15692 / DSM 22644 / CIP 104116 / JCM 14847 / LMG 12228 / 1C / PRS 101 / PAO1): rluB (Q9HZ55)
- Salmonella typhi: rluB (Q8Z7D5)
- Salmonella typhimurium (strain LT2 / SGSC1412 / ATCC 700720): rluB (Q8ZP51)
- Shigella flexneri: rluB (P59815)
- Vibrio cholerae serotype O1 (strain ATCC 39315 / El Tor Inaba N16961): rluB (Q9KSS7)
- Vibrio parahaemolyticus serotype O3:K6 (strain RIMD 2210633): rluB (Q87NB7)
- Vibrio vulnificus (strain CMCP6): rluB (Q8D8C0)
- Xanthomonas campestris pv. campestris (strain ATCC 33913 / DSM 3586 / NCPPB 528 / LMG 568 / P 25): rluB (Q8P8M6)
- Xanthomonas citri pv. citri (strain 306): rluB (Q8PK58)
- Xylella fastidiosa (strain 9a5c): rluB (Q9PAP2)
- Xylella fastidiosa (strain Temecula1 / ATCC 700964): rluB (Q87BI2)
- Yersinia pestis: rluB (Q8ZEG0)

This is EC 5.4.99.22, 23S rRNA pseudouridine(2605) synthase.
Class: Isomerases (EC 5.-.-.-) > Intramolecular transferases (EC 5.4.-.-) > Transferring other groups (EC 5.4.99.-)
Comments:
- Pseudouridine synthase RluB converts uridine(2605) of 23S rRNA to pseudouridine.
